# INVS
Organism: Homo sapiens

Complexes listed under this subunit:
- ANKS6-NEK8-INVS-NPHP3 complex: ANKS6, NPHP3, NEK8, INVS [CORUM; PMID 23793029]